Category: DMRT
Organism: Homo sapiens
Source: UniProt family, family

Members (8):
DMRT1, DMRT2, DMRT3, DMRTA1, DMRTA2, DMRTB1, DMRTC1, DMRTC2